Hippocampal Physiology, Altered leads to Impairment, Learning and memory
Key event relationship 2864, AOP-Wiki
Upstream event: Hippocampal Physiology, Altered
Downstream event: Impairment, Learning and memory

Part of:
- Co-activation of IP3R and RyR leads to reduced IQ and increased socio-economic burden through non-cholinergic mechanisms (AOP 490)